# 1,1a-dihydroxy-1-hydro-9-fluorenone dehydrogenase
KEGG ortholog K14601
Symbol: flnB

Reactions catalysed:
* Fluoren-9-ol + NAD+ <=> Fluoren-9-one + NADH + H+ (R05349)
* 1-Hydro-1,1a-dihydroxy-9-fluorenone + H2O <=> 2,3-Dihydroxy-2'-carboxybiphenyl + 2 H+ (R07800)

Pathways:
* Polycyclic aromatic hydrocarbon degradation (map00624)
* Metabolic pathways (map01100)
* Microbial metabolism in diverse environments (map01120)

Cross-references:
* GO: 0034787

References:
* Habe H et al. Characterization of the upper pathway genes for fluorene metabolism in Terrabacter sp. strain DBF63. J Bacteriol 186:5938-44 (2004) doi:10.1128/JB.186.17.5938-5944.2004
